Possible Homo sapiens genes, matched automatically to the figure's text: JAK3, JAK2, SOCS3, STAT3, TLR3, SLC7A11

Caption: The known pathways through which JAK/STAT acts on AMD. The figure illustrates the pathways of the Janus kinase/signal transducers and activators of transcription (JAK/STAT) signaling pathway and its inhibitors in retinal pigment epithelium (RPE) cells during the pathological process of age-related macular degeneration (AMD). The JAK/STAT signaling pathway regulates various effects, including oxidative stress, inflammation, and neovascularization, primarily through STAT1 and STAT3, thus exerting different effects on the development of AMD. Furthermore, research has demonstrated that STAT5 is associated with neovascularization
Paper: Role and regulation of kinases in age-related macular degeneration. Jiansheng Fang, et al. J Transl Med. 2026;24(NA). PMC12903621, F1
Pathway figure: Known pathways through which JAK/STAT acts on AMD
